Transport systems of one family in the Transporter Classification Database (Virion Egress Pyramidal Apertures).

P98 virion egress pyrimidal structure forming protein of 98 aas and one N-terminal TMS (Quax et al., 2011).
  Example: P98 of Sulfolobus islandicus rod-shaped virus 2 (Q8V9M0) [Archaeal virus]
  Protein: Q8V9M0 - Putative uncharacterized protein - Sulfolobus islandicus rod-shaped virus 2 - 1 TMS
  PMIDs: 11878892

Sulfolobus turreted icosahedral virus (STIV) c92 pyrimidal protein of 92 aas and one N-terminal TMS (Snyder et al. 2011). This protein alone is responsible for the formation of the pyramidal lysis structure in the cell membrane and is essential for virus replication.
  Example: c92 protein of Sulfolobus sulfataricus turreted icosahedral virus (Q6Q0L7) [Archaeal virus]
  Protein: Q6Q0L7 - Putative uncharacterized protein - Sulfolobus turreted icosahedral virus - 1 TMS
  PMIDs: 15123802

SRSV P92 pyrimidal protein of 92 aas and 1 N-terminal TMS.
  Example: P92 of Stygiolobus rod-shaped virus (B6EFE0) [Archaeal virus]
  Protein: B6EFE0 - Putative uncharacterized protein - Stygiolobus rod-shaped virus - 1 TMS

Uncharacterized protein of 92 aas with 1 N-terminal TMS plus a C-terminal region of lesser hydrophobic character that might be a TMS.
  Example: UP of Sulfolobaceae
  Protein: WP_342782805.1 - hypothetical protein, partial - Saccharolobus sp. - 2 TMS

Putative pyramid forming protein of 98 aas and 1 N-terminal TMS.
  Example: Pyramid-forming protein of Saccharolobus solfataricus rod-shaped virus 1
  Protein: YP_010771824.1 - putative pyramid forming protein - Saccharolobus solfataricus rod-shaped virus 1 - 1 TMS

Together, these records describe The Archaeal Virus-Associated Pyramid (A-VAP) Family (TC 1.J.1).